A drug group

[Class]
  Antiviral
  DG03107  Anti-HIV agent
  DG01647  HIV protease inhibitor
  Metabolizing enzyme substrate
  DG01633  CYP3A/CYP3A4 substrate
  DG02913  CYP3A4 substrate
  Metabolizing enzyme inhibitor
  DG02852  CYP3A/CYP3A4 inhibitor
  DG01522  CYP3A4 inhibitor

Name of this drug group: Fosamprenavir
KEGG drug group DG00656

[Members]
  D02497  Fosamprenavir (INN)
  D02867  Fosamprenavir calcium hydrate (JAN)
  D03835  Fosamprenavir calcium (USAN)  <US>
  D03837  Fosamprenavir sodium (USAN)

[Comment]
  ATC code: J05AE07
